EC 2.4.1.207: xyloglucan:xyloglucosyl transferase (BRENDA) (part 10 of 15)
Reaction: breaks a beta-(1->4) bond in the backbone of a xyloglucan and transfers the xyloglucanyl segment on to O-4 of the non-reducing terminal glucose residue of an acceptor, which can be a xyloglucan or an oligosaccharide of xyloglucan

Source tissue (continued):
- seed; Tropaeolum majus, Lens culinaris, Pisum sativum [de Silva 1993, Baran 2000, Steele 2001, Rose 2002, Schroeder 2009, Stratilova 2010]
- seed (accumulation of XET/H transcripts during seed germination, increased expression of PhXET influences seed germination in Podophyllum, expression analysis, overview); Sinopodophyllum hexandrum [Dogra 2016]
- seed (cotyledons of germinated seeds); Tropaeolum majus, Phaseolus vulgaris, Pisum sativum, Lens culinaris, Tamarindus indica [Fanutti 1993, Sulova 1995, Fanutti 1996]
- seed (expression of isozyme sXET during germination); Tropaeolum majus [Sulova 2003b]
- seed (germinated); Tropaeolum majus [Stratilova 2019]
- seed (sXET, expressed during germination); Tropaeolum majus [Sulova 2003a]
- seedling; Solanum lycopersicum, Vigna radiata var. radiata, Sinapis sp., Oryza sativa, Hordeum vulgare, Equisetum arvense, Equisetum fluviatile, Pinus radiata, Arabidopsis thaliana, Tropaeolum majus [Fry 1992, Fry 1997, Steele 1999, Yokoyama 2004, Hrmova 2007, Cui 2005, Hrmova 2009, Mohler 2013, Valenzuela 2014, Yan 2019, Stratilova 2019]
- seedling (7-8-day etiolated seedlings); Pisum sativum [Fry 1992]
- seedling (sprouting seedlings, more abundant in the growing tissues of the hypocotyls and leaves than in the cotyledons); Vigna radiata var. radiata [Steele 2000]
- sepal; Gossypium hirsutum [Lee 2010]
- shoot; Arabidopsis thaliana, Sagittaria pygmaea, Equisetum arvense, Vigna radiata [Steele 2001, Ookawara 2005, Mohler 2013, Sharples 2017]
- shoot (26 days old); Arabidopsis thaliana [Purugganan 1997]
- shoot (MXE, EC 2.4.1., and XET, actions are both detectable in living Equisetum fluviatile shoots, the MXE:XET ratio increasing with age); Equisetum fluviatile [Mohler 2013]
- shoot (etiolated shoots); Vigna radiata var. radiata [Steele 2001]
- sprout; Vigna radiata var. radiata [Fry 1997]
- stem; Zea mays, Solanum lycopersicum, Holcus lanatus, Bromus erectus, Arabidopsis sp., Populus tremula x Populus tremuloides, Pisum sativum, Tropaeolum majus, Vigna angularis, Cicer arietinum, Diospyros kaki, Arabidopsis thaliana [Fry 1992, Fry 1997, Bourquin 2002, Rose 2002, Romo 2005, Jimenez 2006, Han 2016a, Olsen 2016, Yan 2019, Stratilova 2019]
- stem (XET1 is expressed at lower levels in stems than in young epicotyls and roots); Tropaeolum majus [Rose 1996]
- stem (etiolated 7-day stems); Pisum sativum [Lorences 1993]
- stem (etiolated stem, activity is positively correlated with growth rate in different zones of pea stem); Pisum sativum [Fry 1992]
- stem (first year stem); Acer pseudoplatanus [Fry 1992]
- stem (lower expression level); Diospyros kaki [Han 2016a]
- stem (mature); Equisetum fluviatile [Mohler 2013]
- stem (peduncle); Taraxacum officinale, Allium schoenoprasum [Fry 1992]
- stem (tXET-B1 is detected in stems); Solanum lycopersicum [Arrowsmith 1995]
- stem (very low expression level); Diospyros kaki [Han 2016b]
- thallus; Marchantia polymorpha [Fry 1992]
- tuber; Sagittaria pygmaea [Ookawara 2005]
- vascular tissue; Arabidopsis thaliana, Cicer arietinum [Antosiesicz 1997, Romo 2005]
- xylem; Populus tremula x Populus tremuloides [Nishikubo 2007]
- xylem (XET activity in xylem and phloem fibers at the stage of secondary wall formation, PttXET16A); Populus tremula x Populus tremuloides [Bourquin 2002]
- xylem (developing, at least 16 Populus XTH genes are expressed in developing wood. Five genes are highly and ubiquitously expressed, whereas PtxtXET16-34 is expressed more weakly but specifically in developing wood); Populus tremula x Populus tremuloides [Nishikubo 2011]
- xylem (primary- and secondary-walled xylem tissues); Populus tremula x Populus tremuloides [Nishikubo 2011]

Post-translational modification:
- co- and post-translational eucaryotic-specific modifications of TCH4 are critical for optimal XET activity; Arabidopsis thaliana [Campbell 1999]
- glycoprotein; Zea mays, Populus tremula x Populus tremuloides, Tropaeolum majus, Equisetum fluviatile [Genovesi 2008, Piens 2008, Stratilova 2010, Simmons 2015]
- glycoprotein (AdXET5 and AdXET6: asparagine-linked carbohydrate, N-glycosylated, glycosylation of the protein is not required for endo-transglycosylase activity); Actinidia deliciosa [Schröder 1998]
- glycoprotein (AtXTH13 cDNA construct is correctly expressed and posttranslationally modified with variable N-linked glycans on one site); Arabidopsis thaliana [Maris 2011]
- glycoprotein (FcXTH2 shows an N-glycosylation site that is located far to the active site and oriented on the edge of the opposite face. In the primary sequence of the protein, the N-glycosylation site is spaced by 17 residues from the catalytic triad); Fragaria chiloensis [Morales-Quintana 2020]
- glycoprotein (PttXET16A contains a putative N-glycosylation site); Populus tremula x Populus tremuloides [Bourquin 2002]
- glycoprotein (all 4 isoenzymes, TCH4, Meri-5, EXGT and XTR9, are N-glycosylated, requirement of glycosylation for activity of the isoenzymes differs); Arabidopsis thaliana [Campbell 1999]
- glycoprotein (all HvXTH protein members, except HvXTH15, have a conserved N-glycosylation site. The N-glycosylation site domain (NxT/S/Y) is thought to play a role in protein stability); Hordeum vulgare [Fu 2019]
- glycoprotein (enzyme are deglycosylated with commercial N-glycosidase F. Unglycosylated TmXET6.3 due to N-deglycosylation loses its enzyme activity, it is likely that N-glycosylation affects protein folding and/or catalytic activity); Tropaeolum majus [Stratilova 2019]
- glycoprotein (enzyme contains a conserved N-glycosylation site situated proximal to the predicted catalytic site, deglycosylation by endoglycosidase H or by site-directed mutagenesis does not influence the enzyme activity); Populus tremula x Populus tremuloides [Kallas 2005]
- glycoprotein (isozyme XTH1, not isozyme XTH21, possesses an N-glycosylation site adjacent to the C-terminal side of the DEIDFEFLG motif); Oryza sativa [Yokoyama 2004]
- glycoprotein (isozyme possesses an N-glycosylation site adjacent to the C-terminal side of the DEIDFEFLG motif); Oryza sativa [Yokoyama 2004]
- glycoprotein (one N-glycosylation site situated close to the predicted catalytic residues, enzyme is a high-mannose-type glycan, glycosylation is required for activity, deglycosylation results in 40% loss of activity, overview); Brassica oleracea var. botrytis [Henriksson 2003]
- glycoprotein (tXET-B1 and tXET-B2 with N-glycosylation sites); Solanum lycopersicum [Arrowsmith 1995]
- glycoprotein (the enzyme contains a potential N-linked glycosylation (N-X-S/T) site); Diospyros kaki [Han 2016a, Han 2015b]
- glycoprotein (the isozyme sequence contains a potential N-linked glycosylation signal site); Diospyros kaki [Zhu 2013]
- glycoprotein (two putative glycosylation sites at amino acid positions 14 and 114); Nicotiana tabacum [Herbers 2001]
- glycoprotein with mannosyl residues; Vigna angularis [Nishitani 1992]
- no glycoprotein; Tropaeolum majus [de Silva 1993]
- no glycoprotein (isozymes XTH19 and XTH20); Oryza sativa [Yokoyama 2004]
- proteolytic modification (21 amino acids signal peptide at the N-terminus is cleaved to produce the mature protein); Actinidia deliciosa [Schröder 1998]
- proteolytic modification (PttXET16A has a putative 22 amino acids signal peptide at the N-terminus); Populus tremula x Populus tremuloides [Bourquin 2002]
- proteolytic modification (contains a hydrophobic N-terminus indicating a signal peptide); Nicotiana tabacum [Herbers 2001]
- proteolytic modification (hydrophobic core of 24 amino acids at the N-terminus, characteristic of a signal peptide, enzyme must be transported through the cell membrane in order to reach the cell wall, DNA encodes a 33.5 kDa precursor polypeptide, which is subsequently processed to a 31 kDa mature protein); Tropaeolum majus [de Silva 1993]
- proteolytic modification (mature TCH4 polypeptide lacks the putative N-terminal signal sequence); Arabidopsis thaliana [Purugganan 1997]
- proteolytic modification (tXET-B1 and tXET-B2 contain a hydrophobic signal peptide of 20 and 18 amino acids, respectively, typical of an exported protein); Solanum lycopersicum [Arrowsmith 1995]

Variants:
- Fragaria x ananassa cv. Elsanta fruits infiltrated with FvXTH9 and FvXTH6 ripen faster and show decreased firmness compared with the empty vector control pBI121; Fragaria vesca [Witasari 2019]
- creation of transgenic Nicotiana tabacum plants with constitutive expression of the PnXTH1 gene (the orthologue of PtrXTH1 from the black poplar, Populus nigra). Transgenic tobacco plants are characterized by an increase in leaf size and fresh and dry weight of the above ground part under normal growth conditions. When grown under conditions of salinization and drought, transgenic plants show increased stress resistance due to the maintenance of cell expansion in roots and stems at a higher level and the ability to more effectively retain water in leaves compared with wild-type plants. Molecular and morphological analysis of transgenic tobacco plants, phenotype, overview. The constitutive expression of PnXTH1 promotes an increase in the fresh and dry weight of the aboveground part of the plants mainly due to stimulation of leaf growth. Moreover, the degree of morphological changes in transgenic plants correlate with the expression level of PnXTH1. The root length increases substantially with the action of salt in all transgenic plants; Populus tremula [Kuluev 2018]
- generation of loss-of-function of XTH30 mutants, xth30 mutants xth30-1 and xth30-2, phenotype, overview. Homozygous xth30 mutants are identified by T-DNA insertion-based PCR. The xth30 mutants wilt less and show a much higher survival rate than the wild-type under 125 mM NaCl treatment; Arabidopsis thaliana [Yan 2019]
- overexpression of gene AtXTH18 in Arabidopsis thaliana stimulates growth of hypocotyls with more linear creep, higher values of initial deformation stress, cell wall extensibility and in vitro cell wall yield compared to the wild-type, phenotype, overview; Arabidopsis thaliana [Miedes 2013]
- overexpression of gene AtXTH19 in Arabidopsis thaliana stimulates growth of hypocotyls with more linear creep, higher values of initial deformation stress, cell wall extensibility and in vitro cell wall yield compared to the wild-type, phenotype, overview; Arabidopsis thaliana [Miedes 2013]
- overexpression of gene AtXTH20 in Arabidopsis thaliana stimulates growth of hypocotyls with more linear creep, higher values of initial deformation stress, cell wall extensibility and in vitro cell wall yield compared to the wild-type, phenotype, overview; Arabidopsis thaliana [Miedes 2013]
- overexpression of gene XET16A in Arabidopsis thaliana does not stimulate growth of hypocotyls, phenotype, overview; Populus tremula x Populus tremuloides [Miedes 2013]
- recombinant overexpression of DkXTH8 in Arabidopsis thaliana and in Solanum lycopersicum, DkXTH8 expression causes cells to be easily destroyed, increases membrane permeability and cell peroxidation, and accelerates leaf senescence and fruit softening in transgenic plants; Diospyros kaki [Han 2016b]
- E85A (site-directed mutagenesis of the catalytic nucleophile Glu-85 yields an enzyme with glycosynthase activity); Populus tremula x Populus tremuloides [Piens 2007]
- E85G (PttXET16-34 catalytic nucleophile variant); Populus tremula x Populus tremuloides [Piens 2008]
- E85G (site-directed mutagenesis of the catalytic nucleophile Glu-85 yields an enzyme with glycosynthase activity); Populus tremula x Populus tremuloides [Piens 2007]
- E85S (site-directed mutagenesis of the catalytic nucleophile Glu-85 yields an enzyme with glycosynthase activity); Populus tremula x Populus tremuloides [Piens 2007]
- E97Q (At-XTH22: a Glu to Gln substitution, converting the active site sequence DEIDFEFL to DQIDFEFL, abolishes XET activity); Arabidopsis thaliana [Rose 2002]
- H94Q (site-directed mutagenesis, the mutant enzymes exhibits increased activity with cello-oligosacchrides, relative to those with the natural xyloglucan octasaccharide acceptor substrate); Tropaeolum majus [Stratilova 2019]
- H94Q/A104D/Q108R (site-directed mutagenesis, the mutant enzymes exhibits increased activity with cello-oligosacchrides, relative to those with the natural xyloglucan octasaccharide acceptor substrate); Tropaeolum majus [Stratilova 2019]
- K234T/K237T (site-directed mutagenesis, the mutant enzymes exhibits increased activity with cello-oligosacchrides, relative to those with the natural xyloglucan octasaccharide acceptor substrate); Tropaeolum majus [Stratilova 2019]
- K237T (site-directed mutagenesis, the mutant enzymes exhibits increased activity with cello-oligosacchrides, relative to those with the natural xyloglucan octasaccharide acceptor substrate); Tropaeolum majus [Stratilova 2019]
- N93S (site-directed mutagenesis, activity and thermal stability of the mutant enzyme are similar to the wild-type enzyme, but the mutant shows reduced solubility); Populus tremula x Populus tremuloides [Kallas 2005]
- Q108R (site-directed mutagenesis, the mutant enzymes exhibits increased activity with cello-oligosacchrides, relative to those with the natural xyloglucan octasaccharide acceptor substrate); Tropaeolum majus [Stratilova 2019]

Subunits:
- analysis of the FcXTH2 model at secondary structure level shows that the enzyme consists of 1 alpha-helix, 2 310-helices and 15 beta-sheets, all of them connected by 20 loops, structure modeling, overview; Fragaria chiloensis [Morales-Quintana 2020]
- comparison with 10 other XTH isozymes from Populus tomentosa, overview; Populus tomentosa [Jiang 2020]
- in silico and structure prediction analysis, tertiary structure, overview; Sinopodophyllum hexandrum [Dogra 2016]
- isozymes domain structures, overview. Prediction of the secondary structures of the HvXTH isozyme proteins; Hordeum vulgare [Fu 2019]
- the isozyme sequence contains the conserved DEIDFEFLG motif of XTH; Diospyros kaki [Zhu 2013]
- three-dimensional structure of isozyme DkXTH1; Diospyros kaki [Han 2015a]
- three-dimensional structure of isozyme DkXTH2; Diospyros kaki [Han 2015a]
- x * 25990-64580, XTH1-24, sequence calculation; Ananas comosus [Li 2019]
- x * 28000, about, sequence calculation; Sinopodophyllum hexandrum [Dogra 2016]
- x * 30000, recombinant unglycosylated His-FLAG-tagged TmXET6.3 lacking the 30-residue signal peptide, SDS-PAGE, x * 31300, recombinant glycosylated His-FLAG-tagged TmXET6.3 lacking the 30-residue signal peptide, SDS-PAGE; Tropaeolum majus [Stratilova 2019]
- x * 30460, tXET-B2; Solanum lycopersicum [Arrowsmith 1995]
- x * 30493, tXET-B1; Solanum lycopersicum [Arrowsmith 1995]
- x * 30560-39410, XTH1-24, sequence calculation; Ananas comosus [Li 2019]
- x * 30830, sequence calculation; Diospyros kaki [Han 2016a]
- x * 31000, SDS-PAGE; Equisetum fluviatile [Simmons 2015]
- x * 31000, SDS-PAGE and calculated from the amino acid sequence, the cDNA encodes a 33.5 kDa precursor polypeptide, which is subsequently processed to a 31 kDa mature protein; Tropaeolum majus [de Silva 1993]
- x * 32000, His-tagged recombinant tXET-B2 with predicted molecular mass of 32 kDa; Solanum lycopersicum [Arrowsmith 1995]
- x * 32000, each isoenzyme, SDS-PAGE; Vigna radiata var. radiata, Brassica oleracea [Steele 2000, Steele 1999]
- x * 32550, sequence calculation; Diospyros kaki [Han 2015b]
- x * 33000, SDS-PAGE; Vigna angularis [Rose 2002]
- x * 33115, native enzyme, mass spectrometry, x * 31737, deglycosyated enzyme, mass spectrometry; Brassica oleracea var. botrytis [Henriksson 2003]
- x * 33200, about, sequence calculation; Fragaria vesca [Witasari 2019]
- x * 33400, predicted size of TCH4; Arabidopsis thaliana [Antosiesicz 1997]
- x * 33760, sequence calculation; Diospyros kaki [Han 2016a]
- x * 33900, calculated from the amino acid sequence; Nicotiana tabacum [Herbers 2001]
- x * 33930, PtoXTH27, sequence calculation; Populus tomentosa [Jiang 2020]
- x * 34000, predicted MW of the mature protein encoded by AdXET5 is 31.8 kDa, SDS-PAGE; Actinidia deliciosa [Schröder 1998]
- x * 34180, PtoXTH34, sequence calculation; Populus tomentosa [Jiang 2020]
- x * 34320, sequence calculation; Diospyros kaki [Han 2015b]
- x * 35900, XTH2 without signal sequence, SDS-PAGE; Fragaria chiloensis [Morales-Quintana 2020]
- x * 36000, probably glycosylated enzyme, Western blot; Nicotiana tabacum [Herbers 2001]
- More three-dimensional structure analysis of PrXTH1 protein using comparative modeling, the structure shows a beta-sandwich structure with the catalytic site in the middle of the protein structure, composed of residues Glu79, Asp81, and Glu83; Pinus radiata [Valenzuela 2014]
- x * 33000, SDS-PAGE; Vigna angularis [Nishitani 1992]

References:
[Fry 1992] Fry, S.C.; Smith, R.C.; Renwick, K.F.; Martin, D.J.; Hodge, S.K.; Matthews, K.J. Xyloglucan endotransglycosylase, a new wall-loosening enzyme activity from plants (1992), Biochem. J., 282, 821-828.
[Nishitani 1992] Nishitani, K.; Tominaga, R. Endo-xyloglucan transferase, a novel class of glycosyltransferase that catalyzes transfer of a segment of xyloglucan molecule to another xyloglucan molecule (1992), J. Biol. Chem., 267, 21058-21064.
[Lorences 1993] Lorences, E.P.; Fry, S.C. Xyloglucan oligosaccharides with at least two alpha-D-xylose residues act as acceptor substrates for xyloglucan endotransglycosylase and promote the depolymerisation of xyloglucan (1993), Physiol. Plant., 88, 105-112.
[de Silva 1993] de Silva, J.; Jarman, C.D.; Arrowsmith, D.A.; Stronach, M.S.; Chengappa, S.; Sidebottom, C.; Reid, J.S.G. Molecular characterization of a xyloglucan-specific endo-(1-->4)-beta-D-glucanase (xyloglucan endo-transglycosylase) from nasturtium seeds (1993), Plant J., 3, 701-711.
[Fry 1997] Fry, S.C. Novel "dot-blot" assays for glycosyltransferases and glycosylhydrolases: Optimization for xyloglucan endotransglycosylase (XET) activity (1997), Plant J., 11, 1141-1150.
[Fanutti 1993] Fanutti, C.; Gidley, M.J.; Reid, J.S.G. Action of a pure xyloglucan endo-transglycosylase (formerly called xyloglucan-specific endo-(1-->4)-beta-D-glucanase) from the cotyledons of germinated nasturtium seeds (1993), Plant J., 3, 691-700.
[Schröder 1998] Schröder, R.; Atkinson, R.G.; Langenkämper, G.; Redgwell, R.J. Biochemical and molecular characterisation of xyloglucan endotransglycosylase from ripe kiwifruit (1998), Planta, 204, 242-251.
[Purugganan 1997] Purugganan, M.M.; Braam, J.; Fry, S.C. The Arabidopsis TCH4 xyloglucan endotransglycosylase. Substrate specificity, pH optimum, and cold tolerance (1997), Plant Physiol., 115, 181-190.
[Antosiesicz 1997] Antosiesicz, D.M.; Purugganan, M.M.; Polisensky, D.H.; Braam, J. Cellular localization of Arabidopsis xyloglucan endotransglycosylase-related proteins during development and after wind stimulation (1997), Plant Physiol., 115, 1319-1328.
[Rose 1996] Rose, J.K.C.; Brummell, D.A.; Bennett, A.B. Two divergent xyloglucan endotransglycosylases exhibit mutually exclusive patterns of expression in nasturtium (1996), Plant Physiol., 110, 493-499.
[Arrowsmith 1995] Arrowsmith, D.A.; de Silva, J. Characterisation of two tomato fruit-expressed cDNAs encoding xyloglucan endo-transglycosylase (1995), Plant Mol. Biol., 28, 391-403.
[Sulova 1995] Sulova, Z.; Lednicka, M.; Farkas, V. A colorimetric assay for xyloglucan-endotransglycosylase from germinating seeds (1995), Anal. Biochem., 229, 80-85.
[Fanutti 1996] Fanutti, C.; Gidley, M.J.; Reid, J.S.G Substrate subsite recognition of the xyloglucan endo-transglycosylase or xyloglucan-specific endo-(1-->4)-beta-D-glucanase from the cotyledons of germinated nasturtium (Tropaeolum majus L.) seeds (1996), Planta, 200, 221-228.
[Steele 2000] Steele, N.M.; Fry, S.C. Differences in catalytic properties between native isoenzymes of xyloglucan endotransglycosylase (XET) (2000), Phytochemistry, 54, 667-680.
[Baran 2000] Baran, R.; Sulova, Z.; Stratilova, E.; Farkas, V. Ping-pong character of nasturtium-seed xyloglucan endotransglycosylase (XET) reaction (2000), Gen. Physiol. Biophys., 19, 427-440.
[Sulova 2003a] Sulova, Z.; Baran, R.; Farkas, V. Xyloglucan endotransglycosylase (XET) isoenzymes with different modes of action on xyloglucan (2003), 12th European Carbohydrate Symposium, Grenoble, France, July 6-11.
[Steele 1999] Steele, N.M.; Fry, S.C. Purification of xyloglucan endotransglycosylases (XETs): A generally applicable and simple method based on reversible formation of an enzyme-substrate complex (1999), Biochem. J., 340, 207-211.
[Steele 2001] Steele, N.M.; Sulova, Z.; Campbell, P.; Braam, J.; Farkas, V.; Fry, S.C. Ten isoenzymes of xyloglucan endotransglycosylase from plant cell walls select and cleave the donor substrate stochastically (2001), Biochem. J., 355, 671-679.
[Herbers 2001] Herbers, K.; Lorences, E.P.; Barrachina, C.; Sonnewald, U. Functional characterisation of Nicotiana tabacum xyloglucan endotransglycosylase (NtXET-1): Generation of transgenic tobacco plants and changes in cell wall xyloglucan (2001), Planta, 212, 279-287.
[Campbell 1999] Campbell, P.; Braam, J. In vitro activities of four xyloglucan endotransglycosylases from Arabidopsis (1999), Plant J., 18, 371-382.
[Bourquin 2002] Bourquin, V.; Nishikubo, N.; Abe, H.; Brumer, H.; Denman, S.; Eklund, M.; Christiernin, M.; Teeri, T.T.; Sundberg, B.; Mellerowicz, E.J. Xyloglucan endotransglycosylases have a function during the formation of secondary cell walls of vascular tissues (2002), Plant Cell, 14, 3073-3088.
[Rose 2002] Rose, J.K.C.; Braam, J.; Fry, S.C.; Nishitani, K. The XTH family of enzymes involved in xyloglucan endotransglucosylation and endohydrolysis: Current perspectives and a new unifying nomenclature (2002), Plant Cell Physiol., 43, 1421-1435.
[Henriksson 2003] Henriksson, H.; Denman, S.E.; Campuzano, I.D.; Ademark, P.; Master, E.R.; Teeri, T.T.; Brumer, H. N-linked glycosylation of native and recombinant cauliflower xyloglucan endotransglycosylase 16A (2003), Biochem. J., 375, 61-73.
[Kallas 2005] Kallas, A.M.; Piens, K.; Denman, S.E.; Henriksson, H.; Faldt, J.; Johansson, P.; Brumer, H.; Teeri, T.T. Enzymatic properties of native and deglycosylated hybrid aspen (Populus tremulaxtremuloides) xyloglucan endotransglycosylase 16A expressed in Pichia pastoris (2005), Biochem. J., 390, 105-113.
[Yokoyama 2004] Yokoyama, R.; Rose, J.K.; Nishitani, K. A surprising diversity and abundance of xyloglucan endotransglucosylase/hydrolases in rice. Classification and expression analysis (2004), Plant Physiol., 134, 1088-1099.
[Sulova 2003b] Sulova, Z.; Baran, R.; Farkas, V. Divergent modes of action on xyloglucan of two isoenzymes of xyloglucan endo-transglycosylase from Tropaeolum majus (2003), Plant Physiol. Biochem., 41, 431-437.
[Romo 2005] Romo, S.; Jimenez, T.; Labrador, E.; Dopico, B. The gene for a xyloglucan endotransglucosylase/hydrolase from Cicer arietinum is strongly expressed in elongating tissues (2005), Plant Physiol. Biochem., 43, 169-176.
[Ookawara 2005] Ookawara, R.; Satoh, S.; Yoshioka, T.; Ishizawa, K. Expression of alpha-expansin and xyloglucan endotransglucosylase/hydrolase genes associated with shoot elongation enhanced by anoxia, ethylene and carbon dioxide in arrowhead (Sagittaria pygmaea Miq.) tubers (2005), Ann. Bot., 96, 693-702.
[Hrmova 2007] Hrmova, M.; Farkas, V.; Lahnstein, J.; Fincher, G.B. A Barley xyloglucan xyloglucosyl transferase covalently links xyloglucan, cellulosic substrates, and (1,3;1,4)-beta-D-glucans (2007), J. Biol. Chem., 282, 12951-12962.
[Cui 2005] Cui, D.; Neill, S.J.; Tang, Z.; Cai, W. Gibberellin-regulated XET is differentially induced by auxin in rice leaf sheath bases during gravitropic bending (2005), J. Exp. Bot., 56, 1327-1334.
[Jimenez 2006] Jimenez, T.; Martin, I.; Labrador, E.; Dopico, B. The immunolocation of a xyloglucan endotransglucosylase/hydrolase specific to elongating tissues in Cicer arietinum suggests a role in the elongation of vascular cells (2006), J. Exp. Bot., 57, 3979-3988.
[Nishikubo 2007] Nishikubo, N.; Awano, T.; Banasiak, A.; Bourquin, V.; Ibatullin, F.; Funada, R.; Brumer, H.; Teeri, T.T.; Hayashi, T.; Sundberg, B.; Mellerowicz, E.J. Xyloglucan endo-transglycosylase (XET) functions in gelatinous layers of tension wood fibers in poplar - A glimpse into the mechanism of the balancing act of trees (2007), Plant Cell Physiol., 48, 843-855.
[Genovesi 2008] Genovesi, V.; Fornale, S.; Fry, S.C.; Ruel, K.; Ferrer, P.; Encina, A.; Sonbol, F.M.; Bosch, J.; Puigdomenech, P.; Rigau, J.; Caparros-Ruiz, D. ZmXTH1, a new xyloglucan endotransglucosylase/hydrolase in maize, affects cell wall structure and composition in Arabidopsis thaliana (2008), J. Exp. Bot., 59, 875-889.
[Piens 2008] Piens, K.; Faure, R.; Sundqvist, G.; Baumann, M.J.; Saura-Valls, M.; Teeri, T.T.; Cottaz, S.; Planas, A.; Driguez, H.; Brumer, H. Mechanism-based labeling defines the free energy change for formation of the covalent glycosyl-enzyme intermediate in a xyloglucan endo-transglycosylase (2008), J. Biol. Chem., 283, 21864-21872.
[Piens 2007] Piens, K.; Henriksson, A.M.; Gullfot, F.; Lopez, M.; Faure, R.; Ibatullin, F.M.; Teeri, T.T.; Driguez, H.; Brumer, H. Glycosynthase activity of hybrid aspen xyloglucan endo-transglycosylase PttXET16-34 nucleophile mutants (2007), Org. Biomol. Chem., 5, 3971-3978.
[Schroeder 2009] Schroeder, R.; Atkinson, R.G.; Redgwell, R.J. Re-interpreting the role of endo-beta-mannanases as mannan endotransglycosylase/hydrolases in the plant cell wall (2009), Ann. Bot., 104, 197-204.
[Hrmova 2009] Hrmova, M.; Farkas, V.; Harvey, A.J.; Lahnstein, J.; Wischmann, B.; Kaewthai, N.; Ezcurra, I.; Teeri, T.T.; Fincher, G.B. Substrate specificity and catalytic mechanism of a xyloglucan xyloglucosyl transferase HvXET6 from barley (Hordeum vulgare L.) (2009), FEBS J., 276, 437-456.
[Stratilova 2010] Stratilova, E.; Ait-Mohand, F.; Rehulka, P.; Garajova, S.; Flodrova, D.; Rehulkova, H.; Farkas, V. Xyloglucan endotransglycosylases (XETs) from germinating nasturtium (Tropaeolum majus) seeds: Isolation and characterization of the major form (2010), Plant Physiol. Biochem., 48, 207-215.
[Maris 2011] Maris, A.; Kaewthai, N.; Ekloef, J.M.; Miller, J.G.; Brumer, H.; Fry, S.C.; Verbelen, J.P.; Vissenberg, K. Differences in enzymic properties of five recombinant xyloglucan endotransglucosylase/hydrolase (XTH) proteins of Arabidopsis thaliana (2011), J. Exp. Bot., 62, 261-271.
[Mohler 2013] Mohler, K.E.; Simmons, T.J.; Fry, S.C. Mixed-linkage glucan:xyloglucan endotransglucosylase (MXE) re-models hemicelluloses in Equisetum shoots but not in barley shoots or Equisetum callus (2013), New Phytol., 197, 111-122.
[Nishikubo 2011] Nishikubo, N.; Takahashi, J.; Roos, A.A.; Derba-Maceluch, M.; Piens, K.; Brumer, H.; Teeri, T.T.; Stalbrand, H.; Mellerowicz, E.J. Xyloglucan endo-transglycosylase-mediated xyloglucan rearrangements in developing wood of hybrid aspen (2011), Plant Physiol., 155, 399-413.
[Lee 2010] Lee, J.; Burns, T.H.; Light, G.; Sun, Y.; Fokar, M.; Kasukabe, Y.; Fujisawa, K.; Maekawa, Y.; Allen, R.D. Xyloglucan endotransglycosylase/hydrolase genes in cotton and their role in fiber elongation (2010), Planta, 232, 1191-1205.
[Zhu 2013] Zhu, Q.; Zhang, Z.; Rao, J.; Huber, D.; Lv, J.; Hou, Y.; Song, K. Identification of xyloglucan endotransglucosylase/hydrolase genes (XTHs) and their expression in persimmon fruit as influenced by 1-methylcyclopropene and gibberellic acid during storage at ambient temperature (2013), Food Chem., 138, 471-477.
[Miedes 2013] Miedes, E.; Suslov, D.; Vandenbussche, F.; Kenobi, K.; Ivakov, A.; Van Der Straeten, D.; Lorences, E.P.; Mellerowicz, E.J.; Verbelen, J.P.; Vissenberg, K. Xyloglucan endotransglucosylase/hydrolase (XTH) overexpression affects growth and cell wall mechanics in etiolated Arabidopsis hypocotyls (2013), J. Exp. Bot., 64, 2481-2497.
[Simmons 2015] Simmons, T.; Mohler, K.; Holland, C.; Goubet, F.; Frankova¡, L.; Houston, D.; Hudson, A.; Meulewaeter, F.; Fry, S. Hetero-trans-beta-glucanase, an enzyme unique to Equisetum plants, functionalizes cellulose (2015), Plant J., 83, 753-769.
[Dogra 2016] Dogra, V.; Sharma, R.; Yelam, S. Xyloglucan endo-transglycosylase/hydrolase (XET/H) gene is expressed during the seed germination in Podophyllum hexandrum: a high altitude Himalayan plant (2016), Planta, 244, 205-215.
[Han 2015a] Han, Y.; Zhu, Q.; Zhang, Z.; Meng, K.; Hou, Y.; Ban, Q.; Suo, J.; Rao, J. Analysis of xyloglucan endotransglycosylase/hydrolase (XTH) genes and diverse roles of isoenzymes during persimmon fruit development and postharvest softening (2015), PLoS ONE, 10, e0123668.
[Valenzuela 2014] Valenzuela, C.; Ramos, P.; Carrasco, C.; Moya-Leon, M.; Herrera, R. Cloning and characterization of a xyloglucan endo-transglycosylase/hydrolase gene expressed in response to inclination in radiata pine seedlings (2014), Tree Genet. Genomes, 10, 1305-1315.
[Han 2016a] Han, Y.; Ban, Q.; Hou, Y.; Meng, K.; Suo, J.; Rao, J. Isolation and characterization of two persimmon xyloglucan endotransglycosylase/hydrolase (XTH) genes that have divergent functions in cell wall modification and fruit postharvest softening (2016), Front. Plant Sci., 7, 624 .
[Sharples 2017] Sharples, S.C.; Nguyen-Phan, T.C.; Fry, S.C. Xyloglucan endotransglucosylase/hydrolases (XTHs) are inactivated by binding to glass and cellulosic surfaces, and released in active form by a heat-stable polymer from cauliflower florets (2017), J. Plant Physiol., 218, 135-143 .
[Olsen 2016] Olsen, S.; Popper, Z.; Krause, K. Two sides of the same coin xyloglucan endotransglucosylases/hydrolases in host infection by the parasitic plant Cuscuta (2016), Plant Signal. Behav., 11, e1145336 .
[Han 2015b] Han, Y.; Zhu, Q.; Zhang, Z.; Meng, K.; Hou, Y.; Ban, Q.; Suo, J.; Rao, J. Analysis of xyloglucan endotransglycosylase/hydrolase (XTH) genes and diverse roles of isoenzymes during persimmon fruit development and postharvest softening (2015), PLoS ONE, 10, e0123668 .
[Han 2016b] Han, Y.; Ban, Q.; Li, H.; Hou, Y.; Jin, M.; Han, S.; Rao, J. DkXTH8, a novel xyloglucan endotransglucosylase/hydrolase in persimmon, alters cell wall structure and promotes leaf senescence and fruit postharvest softening (2016), Sci. Rep., 6, 39155 .
[Li 2019] Li, Q.; Li, H.; Yin, C.; Wang, X.; Jiang, Q.; Zhang, R.; Ge, F.; Chen, Y.; Yang, L. Genome-wide identification and characterization of xyloglucan endotransglycosylase/hydrolase in ananas comosus during development (2019), Genes (Basel), 10, 537 .
[Jiang 2020] Jiang, Y.; Li, Y.; Lu, C.; Tang, Y.; Jiang, X.; Gai, Y. Isolation and characterization of Populus xyloglucan endotransglycosylase/hydrolase (XTH) involved in osmotic stress responses (2020), Int. J. Biol. Macromol., 155, 1277-1287 .
[Morales-Quintana 2020] Morales-Quintana, L.; Beltran, D.; Mendez-Yanez, A.; Valenzuela-Riffo, F.; Herrera, R.; Moya-Leon, M.A. Characterization of FcXTH2, a novel xyloglucan endotransglycosylase/hydrolase enzyme of chilean strawberry with hydrolase activity (2020), Int. J. Mol. Sci., 21, 3380 .
[Yan 2019] Yan, J.; Huang, Y.; He, H.; Han, T.; Di, P.; Sechet, J.; Fang, L.; Liang, Y.; Scheller, H.; Mortimer, J.; Ni, L.; Jiang, M.; Hou, X.; Zhang, A.; Zhang, J. Xyloglucan endotransglucosylase-hydrolase30 negatively affects salt tolerance in Arabidopsis (2019), J. Exp. Bot., 70, 5495-5506 .
[Fu 2019] Fu, M.M.; Liu, C.; Wu, F. Genome-wide identification, characterization and expression analysis of xyloglucan endotransglucosylase/hydrolase genes family in barley (Hordeum vulgare) (2019), Molecules, 24, 1935 .
[Witasari 2019] Witasari, L.D.; Huang, F.C.; Hoffmann, T.; Rozhon, W.; Fry, S.C.; Schwab, W. Higher expression of the strawberry xyloglucan endotransglucosylase/hydrolase genes FvXTH9 and FvXTH6 accelerates fruit ripening (2019), Plant J., 100, 1237-1253 .
[Stratilova 2019] Stratilova, B.; Firakova, Z.; Klaudiny, J.; Sestak, S.; Kozmon, S.; Strouhalova, D.; Garajova, S.; Ait-Mohand, F.; Horvathova, A.; Farkas, V.; Stratilova, E.; Hrmova, M. Engineering the acceptor substrate specificity in the xyloglucan endotransglycosylase TmXET6.3 from nasturtium seeds (Tropaeolum majus L.) (2019), Plant Mol. Biol., 100, 181-197 .
[Kuluev 2018] Kuluev, B.; Berezhneva, Z.; Knyazev, A.; Nikonorov, Y.; Chemeris, A. Role of PtrXTH1 and PnXTH1 genes encoding xyloglucan endo-transglycosylases in regulation of growth and adaptation of plants to stress factors (2018), Russ. J. Plant Physiol., 65, 38-48 .